SCF(TIR1) ubiquitin ligase complex, variant CUL2-RBX1B-ASK13
Organism: Arabidopsis thaliana
Complex Portal accession: CPX-1590
Also called: CRL1 complex; Cullin-RING Ligase 1 complex; Cullin-RING ubiquitin Ligase 1 complex; Cullin-Really Interesting New Gene E3 Ligase 1; Cullin-RING E3 ubiquitin ligase 1; SCF-TIR1 ubiquitin-ligase complex
Assembly: Heterotetramer

SCF-TIR1 is a member of the SCF (Skp1-Cullin-F-box) E3 ubiquitin ligase family, which catalyse the last step of ubiquitination cascade, promoting transfer of ubiquitin from an E2 enzyme to form a covalent bond with a substrate lysine. It perceives auxin signal and degrades Aux/IAA transcription repressors.

Properties: CUL2 is elongated and functions as a scaffold in the complex. ASK13 binds to the N-terminal region of CUL2 and acts as an adapter recruiting the F-box protein TIR1 which binds to indole-3-acetic acid (IAA) and the substrate, Aux/IAA transcription repressors. RBX1B binds to the C-terminal cullin-homology domain of CUL2 and recruits E2 enzyme. The leucine-rich repeat domain of TIR1 contains an inositol hexakisphosphate co-factor and recognizes auxin and the Aux/IAA polypeptide substrate through a single surface pocket. Anchored to the base of the TIR1 pocket, auxin binds to a partially promiscuous site. Docked on top of auxin, the Aux/IAA substrate peptide occupies the rest of the TIR1 pocket and completely encloses the hormone-binding site. By filling in a hydrophobic cavity at the protein interface, auxin enhances the TIR1-substrate interactions by acting as a molecular glue.

Gene Ontology: response to auxin (GO:0009733); SCF ubiquitin ligase complex (GO:0019005); auxin-activated signaling pathway (GO:0009734)

Components:
- myo-inositol hexakisphosphate (CHEBI:17401), 1 copy
- zinc(2+) (CHEBI:29105), 3 copies
- TIR1 (Protein TRANSPORT INHIBITOR RESPONSE 1, UniProt Q570C0), 1 copy
- ASK13 (SKP1-like protein 13, UniProt Q9M1X5), 1 copy
- RBX1B (RING-box protein 1b, UniProt Q9M2B0), 1 copy
- CUL2 (Cullin-2, UniProt Q9SRZ0), 1 copy

Ligands: indole-3-acetic acid (IAA) (CHEBI:16411)
EC: 2.3.2.27
Evidence: biological system reconstruction evidence based on inference from background scientific knowledge used in manual assertion (ECO:0005547)
References: PMID 21554755, PMID 17410169